A drug group

Class:
Antineoplastic
DG01677  Alkylating agent

Name of this drug group: Nitrosourea
KEGG drug group DG01724

Members:
D00254  Carmustine (JAN/USP/INN)  <JP/US>
D00363  Lomustine (JAN/USP/INN)  <US>
D05822  Semustine (USAN/INN)
D05932  Streptozocin (JAN/USAN/INN)  <JP>
D07255  Fotemustine (INN/BAN)
Nimustine
D08276  Nimustine (INN)
D01059  Nimustine hydrochloride (JAN)  <JP>
D01760  Ranimustine (JAN/INN)  <JP>
D05417  Pentamustine (USAN); Neptamustine (INN)

Comment:
ATC code: L01AD
